Automatic matches of the figure's words to Mus musculus gene names (unchecked): Keap1, 106821731, Nqo1, oh

Caption: Proposed signaling of Brg1-mediated Nrf2/HO-1 pathway activation in HIR injury. Keap1 dissociation from Nrf2 leads to Nrf2 translocation from cytoplasm to nucleus during HIR injury. However, with poor efficiency, hepatocyte could not produce enough antioxidant HO-1, which is the downstream target gene of keap1/Nrf2 pathway. Upregulation of the chromatin remodeling factor Brg1 could enhance transcription factor Nrf2 binding to HO-1 DNA sequence and promote HO-1 generation in a high efficiency way. Antioxidant enzyme HO-1 then suppresses the free radical generated from oxidative burst during hepatocyte H/R injury
Paper: Brg1-mediated Nrf2/HO-1 pathway activation alleviates hepatic ischemia–reperfusion injury. Mian Ge, et al. Cell Death Dis. 2017 Jun;8(6):e2841. PMC5520895, F7
Pathway figure: Proposed signaling of Brg1-mediated Nrf2/HO-1 pathway activation in HIR injury
